EC 4.1.3.3: N-acetylneuraminate lyase (BRENDA) (part 5 of 6)
Reaction: aceneuramate = N-acetyl-D-mannosamine + pyruvate

pH optimum:
- 6-7; Latilactobacillus sakei, Limosilactobacillus antri [Garcia-Garcia 2014]
- 6-8.5 (for N-acetylneuraminate synthesis); Mycoplasma sp. [Wang 2018]
- 6.5-7 (elimination); Escherichia coli [Aisaka 1991]
- 6.5-7 (elimination, crude extract); Corynebacterium diphtheriae [Arden 1972]
- 6.8 (mutant K165-gamma-thialysine); Staphylococcus aureus [Timms 2013]
- 7 (assay at); Staphylococcus carnosus [Garcia Garcia 2012]
- 7 (for N-acetylneuraminate cleavage); Mycoplasma sp. [Wang 2018]
- 7 (soluble enzyme); Lactiplantibacillus plantarum [Garcia-Garcia 2011]
- 7-7.3 (for both directions); Lactiplantibacillus plantarum [Sanchez-Carron 2011]
- 7.2; Sus scrofa, Clostridium perfringens [Schauer 1996, Schauer 1999]
- 7.2 (elimination); Clostridium perfringens [Nees 1976, DeVries 1972, Deijl 1983]
- 7.2-8; Sus scrofa [Schauer 1999]
- 7.4 (assay at); Haemophilus influenzae [Daniels 2014]
- 7.4 (wild-type enzyme); Staphylococcus aureus [Timms 2013]
- 7.5; Escherichia coli [Mahmoudian 1997b]
- 7.5 (assay at); Escherichia coli [Sun 2013]
- 7.5 (cross-linked enzyme aggregates); Lactiplantibacillus plantarum [Garcia-Garcia 2011]
- 7.5 (kinetic assay); Pasteurella multocida, Escherichia coli K-12 [Li 2008]
- 7.5 (synthesis reaction); Staphylococcus hominis [Zhou 2013]
- 7.5-8; Escherichia coli [Gao 2011]
- 7.5-8 (condensation, crude extract); Corynebacterium diphtheriae [Arden 1972]
- 7.6; Clostridium perfringens, Homo sapiens [Kruger 2001, Barbosa 2000]
- 7.6-8; Sus scrofa [Sommer 1999]
- 7.7 (elimination and condensation); Escherichia coli [Uchida 1984]
- 7.8-8 (elimination and condensation); Escherichia coli [Ferrero 1996]
- 8 (assay at); Staphylococcus aureus [North 2013]
- 8 (cleavage reaction); Staphylococcus hominis [Zhou 2013]
- 8.2-8.4 (for N-acetylneuraminate cleavage); Corynebacterium glutamicum [Ji 2015]
- 8.6 (for N-acetylneuraminate synthesis); Corynebacterium glutamicum [Ji 2015]

pH range:
- 5-10 (pH-activity profiles of the wild-type enzyme, overview); Staphylococcus aureus [Timms 2013]
- 5-9; Escherichia coli [Uchida 1984]
- 5-9 (for both directions); Lactiplantibacillus plantarum [Sanchez-Carron 2011]
- 5.5-9.5; Clostridium perfringens [DeVries 1972]
- 6-9; Pasteurella multocida, Escherichia coli K-12 [Li 2008]
- 6-9 (pH-activity profiles of the K165-gamma-thialysine mutant enzyme, overview); Staphylococcus aureus [Timms 2013]
- 7-11.5 (60% activity at pH 10.0, 97% activity at pH 7.0); Escherichia coli [Gao 2011]
- 7.2-8.5; Bos taurus [Sirbasku 1970]

Temperature optimum:
- 20 °C; Escherichia coli [Mahmoudian 1997b]
- 30 °C (assay at); Haemophilus influenzae, Staphylococcus aureus [Daniels 2014, Timms 2013]
- 37 °C (assay at); Sus scrofa, Escherichia coli [Hu 2010, Sun 2013]
- 37 °C (enzyme assay at); Clostridium perfringens [Nees 1976, DeVries 1972, Barnett 1971]
- 37 °C (kinetic assay); Pasteurella multocida, Escherichia coli K-12 [Li 2008]
- 40 °C (for N-acetylneuraminate cleavage at pH 7.5 and N-acetylneuraminate synthesis at pH 8.5); Corynebacterium glutamicum [Ji 2015]
- 40 °C (in synthetic reaction); Latilactobacillus sakei [Garcia-Garcia 2014]
- 40-50 °C (for N-acetylneuraminate synthesis at pH 7.5); Corynebacterium glutamicum [Ji 2015]
- 45 °C (for N-acetylneuraminate cleavage at pH 8.5); Corynebacterium glutamicum [Ji 2015]
- 45 °C (syntesis reaction); Staphylococcus hominis [Zhou 2013]
- 50 °C; Escherichia coli [Ferrero 1996]
- 50 °C (in synthetic reaction); Latilactobacillus sakei [Garcia-Garcia 2014]
- 50 °C (synthesis reaction); Staphylococcus carnosus [Garcia Garcia 2012]
- 60 °C (hydrolysis reaction); Staphylococcus carnosus [Garcia Garcia 2012]
- 60 °C (in synthetic and hydrolytic reactions); Limosilactobacillus antri [Garcia-Garcia 2014]
- 60 °C (synthesis of N-acetylneuraminic acid); Lactiplantibacillus plantarum [Sanchez-Carron 2011]
- 65 °C (for N-acetylneuraminate synthesis); Mycoplasma sp. [Wang 2018]
- 65-70 °C; Clostridium perfringens [Schauer 1999]
- 65.7 °C; Clostridium perfringens [Kruger 2001]
- 70 °C; Homo sapiens [Barbosa 2000]
- 70 °C (cleavage activity); Lactiplantibacillus plantarum [Sanchez-Carron 2011]
- 70 °C (for N-acetylneuraminate cleavage); Mycoplasma sp. [Wang 2018]
- 70-80 °C; Sus scrofa [Schauer 1999]
- 75 °C; Escherichia coli, Sus scrofa [Uchida 1984, Sommer 1999]
- 80 °C; Escherichia coli [Aisaka 1991]

Temperature range:
- 20-75 °C; Escherichia coli [Uchida 1984]
- 20-80 °C (synthesis and hydrolysis reactions, profiles, overview); Staphylococcus carnosus [Garcia Garcia 2012]

pI:
- 4.7-4.8; Clostridium perfringens [Schauer 1999]
- 5.5; Sus scrofa [Schauer 1999]
- 5.5 (isoelectric focusing); Sus scrofa [Sommer 1999]

pH stability:
- 5-10 (purified recombinant enzyme, 24 h, 4°C, different buffers, over 70% activity remains); Staphylococcus hominis [Zhou 2013]
- 6-7 (at 75°C stable for more than 15 min); Escherichia coli [Aisaka 1991]
- 6-8 (the enzyme maintains around 95% residual cleavage activity after 120 min incubation at pH 6.0, and 85% residual cleavage activity after 120 min incubation at pH 8.0); Mycoplasma sp. [Wang 2018]
- 6-9 (at 37°C stable for 24 h); Escherichia coli [Uchida 1984]
- 6.5-11 (about 80% activity (synthesis of N-acetylneuraminic acid) after 15 days at pH 8.0-10.0 and 37°C, 60% activity (synthesis of N-acetylneuraminic acid) after 15 days at pH 11.0 and 37°C); Lactiplantibacillus plantarum [Sanchez-Carron 2011]
- 7-10.5 (spore-displayed N-acetyl-D-neuraminic acid aldolase is stable for 24 hours at 50°C); Escherichia coli [Gao 2011]

Thermal stability:
- pyruvate protects against heat inactivation; Escherichia coli, Clostridium perfringens [Uchida 1984, Kolisis 1980, Aisaka 1991]
- thermostability of enzyme produced by recombinant Serratia liquefaciens is higher by about 10°C than thermostability of enzyme produced by recombinant E. coli; Escherichia coli [Yamamoto 1997]
- 100 °C (complete inactivation after 2 min); Clostridium perfringens [Kolisis 1980]
- 20-50 °C (purified recombinant His-tagged enzyme, pH 7.0, completely stable over 140-160 min); Staphylococcus carnosus [Garcia Garcia 2012]
- 37 °C (in 50 mM Tris/HCl, pH 8, 25 mM MgCl2, 1 mM PMSF stable for at least 24 h); Escherichia coli [Ferrero 1996]
- 37 °C (stable for 30 min); Escherichia coli [Aisaka 1987]
- 37-70 °C (the enzyme remains stable after incubation for 150 min at 37°C. When incubated at 70°C, the half-life for enzymatic activity is 30 min and that for a complete loss of activity is 1 h); Mycoplasma sp. [Wang 2018]
- 40 °C (when the enzyme is incubated at 40°C, pH 8.5 for 48 h, in N-acetylneuraminate synthesis direction, the enzyme keeps 100% activity for the first 24 h but remains 60% of its activity in 48h. 75% and 20% of N-acetylneuraminate cleavage activity remain in 24 h and 48 h, respectively); Corynebacterium glutamicum [Ji 2015]
- 42 °C (melting temperature in 100 mM phosphate buffer pH 7.0); Latilactobacillus sakei [Garcia-Garcia 2014]
- 45 °C (purified recombinant enzyme, 2 h, stable); Staphylococcus hominis [Zhou 2013]
- 50 °C (15% loss of activity after 30 min); Clostridium perfringens [Kolisis 1980]
- 50 °C (above, purified recombinant enzyme, rapid decrease of activity); Staphylococcus hominis [Zhou 2013]
- 50 °C (cross-linked enzyme aggregates, stable at pH 9.0 for 6 hours as the soluble enzyme); Lactiplantibacillus plantarum [Garcia-Garcia 2011]
- 50 °C (stable for at least 40 min); Escherichia coli [Ferrero 1996]
- 60 °C (55% loss of activity after 30 min); Clostridium perfringens [Kolisis 1980]
- 60 °C (80% cleavage activity after 48 hours); Lactiplantibacillus plantarum [Sanchez-Carron 2011]
- 60 °C (increased activity after 10 min); Clostridium perfringens [Kruger 2001]
- 60 °C (purified recombinant His-tagged enzyme, pH 7.0, 120 min, 60% activity remaining); Staphylococcus carnosus [Garcia Garcia 2012]
- 60 °C (stable up to); Escherichia coli [Uchida 1984]
- 65 °C (melting temperature in 100 mM phosphate buffer pH 7.0); Limosilactobacillus antri [Garcia-Garcia 2014]
- 70 °C (50% loss of activity after 10 min, in presence of 80 mM pyruvate full activity retained after 1 h); Clostridium perfringens [Kolisis 1980]
- 70 °C (less than 10% after 8 hours); Lactiplantibacillus plantarum [Sanchez-Carron 2011]
- 70 °C (no loss of activity after 10 min); Clostridium perfringens [Kruger 2001]
- 70 °C (purified recombinant His-tagged enzyme, pH 7.0, inactivation within 60 min); Staphylococcus carnosus [Garcia Garcia 2012]
- 76 °C (in presence of 10 mM substrate stable for 1 min); Bos taurus [Sirbasku 1970]
- 80 °C (40% loss of activity after 10 min); Escherichia coli [Ferrero 1996]
- 80 °C (77% loss of activity after 10 min, in presence of 5 mM pyruvate 8% loss of activity after 10 min); Escherichia coli [Uchida 1984]
- 80 °C (complete inactivation after 10 min); Clostridium perfringens [Kolisis 1980]
- 80 °C (purified recombinant His-tagged enzyme, pH 7.0, inactivation within 10 min); Staphylococcus carnosus [Garcia Garcia 2012]
- 84 °C (the melting temperature of the wild type enzyme is at 84°C); Escherichia coli [Devenish 2009]

Stability:
- 5-10% activity in the synthetic direction above pH 11.0; Lactiplantibacillus plantarum [Sanchez-Carron 2011]
- Amberzyme oxirane resin-immobilized NAL can be used up to five reaction cycles without loss of activity or significant decrease of the conversion rate, the activity yield of immobilized NAL is approximately 10% of the free enzyme; Escherichia coli [Hu 2010]
- enzyme cleavage activity is measured as 90% of its original activity at 5 MPa and 80% of the activity at 10 MPa; Mycoplasma sp. [Wang 2018]

Storage:
- -20°C, 50 mM Tris/HCl, pH 8, 25 mM MgCl2, 1 mM PMSF, 20% v/v glycerol, stable under prolonged storage; Escherichia coli [Ferrero 1996]

Oxidation stability:
- sensitive to illumination in presence of Rose Bengal; Sus scrofa, Escherichia coli [Schauer 1996, Aisaka 1991]
- sensitive to N-bromosuccinimide, H2O2 and iodine; Escherichia coli [Uchida 1984]

Crystal structure:
- complexed with sialic acid alditol, 4-deoxy-sialic acid or 4-oxo-sialic acid, microbatch crystallization, hanging drop vapor diffusion method; Haemophilus influenzae [Barbosa 2000]
- L142R mutant, complexed with beta-hydroxypyruvate, hanging drop vapor diffusion method; Escherichia coli [Joerger 2003]
- ligand-free and (2R)-sialic acid alditol-bound enzyme, hanging drop vapor diffusion method, using; Staphylococcus aureus [North 2016]
- mutant enzyme E192N, in complex with pyruvate, sitting drop vapor diffusion method, using 100 mM Tris-HCl pH 8.2, 200 mM ammonium acetate, 18% PEG 3350; Escherichia coli [Campeotto 2009]
- purified recombinant enzyme, hanging drop vapour diffusion method, 0.002-0.0025 ml of 10 mg/ml protein in 20 mM Tris-HCl, pH 8.0, is mixed with 0.0017-0.0022 ml of reservoir solution containing 25% w/v PEG 3350, 200 mM ammonium sulfate, 100 mM Bis-Tris pH 5.5, equilibration against 1 ml of reservoir solution, 8-20°C, method optimization, X-ray diffraction structure determination and analysis at 1.7 A resolution, molecular replacement; Staphylococcus aureus [North 2013]
- purified recombinant His-tagged wild-type enzyme, wild-type enzyme with Schiff base and in complex with pyruvate, mutant K164A enzyme, and mutant K164A in complex with N-acetylneuraminic acid and N-glycolylneuraminic acid, hanging drop vapour diffusion method, crystals of wild-type PmNAL from 21% PEG 1000, 150 mM NaCl, and 100 mM Na2HPO4/KH2PO4, pH 6.2. PmNAL K164A mutant in ligand-free from from 30% PEG 200, 100 mM NaCl, and acetate, pH 4.5. Crystals of the PmNAL K164A mutant bound to ligands are grown in 38% PEG 300, 0.01 M CaCl2, and 0.1 M sodium cacodylate, pH 6.5. The sialic acid concentration was 5 mM, X-ray diffraction structure determination and analysis at 1.75-2.10 A resolution, molecular replacement modeling; Pasteurella multocida [Huynh 2013]
- purified recombinant wild-type enzyme and mutants K165C variant and K165-gamma-thialysine, alone or in complex with pyruvate, hanging drop vapour diffusion method, mixing of 0.002 ml of protein solution containing 8 mg/ml protein in 50 mM, pH 7.4, with 0.002 ml of reservoir solution containing 100 mM Tris-HCl, pH 7.0-8.5, 200 mM NaCl, and 18-28% w/v PEG 3350, pyruvate complexes of the wild-type and K165-gamma-thialysine mutant enzymes crystals are soaked in the mother liquor containing 100 mM sodium pyruvate and 15% v/v PEG 400 for 1 min before being sequentially transferred to mother liquor with 5% increments in PEG 400 concentration. The final soak contains the mother liquor containing 100 mM sodium pyruvate and 25% v/v PEG 400, 18°C, X-ray diffraction structure determination and analysis at about 2.0 A resolution, molecular replacement; Staphylococcus aureus [Timms 2013]
- recombinant enzyme in complex with N-acetylneuraminate and acetyl-D-mannosamine/pyruvate, soaking in the mother liquor containing 15% w/v PEG400, then 20% w/v PEG400, and subsequently for 5 min in 25% w/v PEG400 containing 75 mM Neu5Ac, X-ray diffraction structure determination and analysis; Haemophilus influenzae [Daniels 2014]
- sitting drop diffusion method, PEG 3350; Escherichia coli [Campeotto 2010]

Cloning:
- 2 recombinant Escherichia coli strains capable of expressing N-acetyl-D-glucosamine 2-epimerase and N-acetyl-D-neuraminic acid aldolase are constructed based on a highly efficient temperature-responsive expression system which is safe compared to chemical-induced systems and coupled in N-acetyl-D-neuraminic acid production; Escherichia coli [Zhang 2010]
- a Bacillus subtilis outer spore coat protein fusion expressed in Bacillus subtilis WB600 results in a spore-displayed N-acetyl-D-neuraminic acid aldolase; Escherichia coli [Gao 2011]
- cloning and recombinant expression in Escherichia coli strain BL21(DE3); Staphylococcus hominis [Zhou 2013]
- expressed in Bright Yellow 2 (BY2) tobacco cells and Medicago sativa cytosol; Escherichia coli [Paccalet 2007]
- expressed in Escherichia coli; Clostridium perfringens [Kruger 2001]
- expressed in Escherichia coli BL21 (DE3) cells; Escherichia coli [Lee 2007]
- expressed in Escherichia coli BL21(DE3) cells; Escherichia coli, Mycoplasma sp. [Hu 2010, Devenish 2009, Wang 2018]
- expressed in Escherichia coli Rosetta (DE3) cells; Corynebacterium glutamicum [Ji 2015]
- expressed in Escherichia coli Rosetta 2 cells; Latilactobacillus sakei, Limosilactobacillus antri [Garcia-Garcia 2014]
- expressed in Escherichia coli Rosetta cells; Corynebacterium glutamicum [Wang 2017]
- expressed in Escherichia coli strain BL 21; Escherichia coli [Wang 2006]
- expression in Escherichia coli; Haemophilus influenzae, Sus scrofa [Lilley 1998, Hu 2010]
- gene nal, co-expression in Escherichia coli strain Rosetta (DE3) pLysS with N-acetylglucosamine 2-epimerase from Synechocystis sp. PCC 6803 (snAGE) or Anabaena sp. CH1 (anAGE); Escherichia coli [Sun 2013]
- gene nanA, DNA and amino acid sequence determination and analysis, sequence comparison, expression in Escherichia coli strain BL21(DE3); Staphylococcus aureus [North 2013]
- gene nanA, recombinant expression of His6-tagged wild-type and mutant enzymes from plasmid pKK223-3 in Escherichia coli strain BL21(DE3); Staphylococcus aureus [Timms 2013]
- gene npl, realtime RT-PCR enzyme expression analysis; Mus musculus [Xiao 2013]
- gene ScNAL, sequence comparison, expression of His-tagged enzyme in Escherichia coli strain Rosetta (DE3) pLys; Staphylococcus carnosus [Garcia Garcia 2012]
- His-tagged version expressed in Escherichia coli BL21; Escherichia coli [Campeotto 2010]
- His-tagged version expressed in Escherichia coli BL21(DE3)pLys; Lactiplantibacillus plantarum [Sanchez-Carron 2011, Garcia-Garcia 2011]
- into the vector pET22b+ for expression in Eschericha coli cells; Pasteurella multocida [Li 2008]
- overexpression in Escherichia coli; Escherichia coli [Aisaka 1987, Lilley 1992]
- recombinant His-tagged wild-type and mutant enzymes in Escherichia coli strain BL21(DE3); Pasteurella multocida [Huynh 2013]

Purification:
- 100-kDa ultrafiltration step, 65°C heat shock step and Ni2+ chelating affinity chromatography; Lactiplantibacillus plantarum [Sanchez-Carron 2011]
- Bio-Gel P-2 gel filtration; Escherichia coli [Huang 2007]
- by FP-based affinity chromatography; Sus scrofa [Hu 2010]
- expressed in Serratia liquefaciens; Escherichia coli [Yamamoto 1997]
- FPIDA-Co affinity support column chromatography; Escherichia coli [Hu 2010]
- from overproducing strain; Escherichia coli [Maru 1998]
- glutathione-Uniflow Resin column chromatography; Escherichia coli [Wang 2006]
- HisTrap column chromatography; Escherichia coli [Devenish 2009]
- homogeneity; Clostridium perfringens [Kruger 2001]
- immobilized metal ion affinity chromatography (Ni2+), gel filtration; Escherichia coli [Campeotto 2010]
- Ni-NTA agarose column chromatography; Corynebacterium glutamicum [Ji 2015]
- Ni-NTA column chromatography; Escherichia coli [Lee 2007]
- Ni2+-chelating affinity column chromatography; Latilactobacillus sakei, Limosilactobacillus antri [Garcia-Garcia 2014]
- partial; Clostridium perfringens [Barnett 1971]
- recombinant enzyme from Escherichia coli strain BL21(DE3); Staphylococcus hominis [Zhou 2013]
- recombinant enzyme from Escherichia coli strain BL21(DE3) by anion exchange and hydrophobic interaction chromatography, and gel filtration to over 95% purity; Staphylococcus aureus [North 2013]
- recombinant His-tagged enzyme 7.5fold from Escherichia coli strain Rosetta (DE3) pLys by ultrafiltration, nickel affinity chromatography, and gel filtration, to homogeneity; Staphylococcus carnosus [Garcia Garcia 2012]
- recombinant His-tagged wild-type and mutant enzymes from Escherichia coli strain BL21(DE3) by nickel affinity chromatography; Pasteurella multocida [Huynh 2013]
- recombinant His6-tagged wild-type and mutant enzymes from Escherichia coli strain BL21(DE3) by nickel affinity chromatography and gel filtration; Staphylococcus aureus [Timms 2013]
- using a HisTrap_FF column; Pasteurella multocida [Li 2008]
- wild-type and mutant enzymes; Escherichia coli [Wada 2003]

Renaturation:
- recombinant wild-type enzyme with various concentrations of urea in Tris·HCl buffer, 50 mM, pH 7.4, the refolded enzyme shows higher activity than the native wild-type enzyme; Staphylococcus aureus [Timms 2013]

Application:
- analysis (enzymatic determination of sialic acid); Escherichia coli [Uchida 1984]
- analysis (generation of a dynamic combinatorial library of sialic acid analogues using sialic acid aldolase); Clostridium perfringens [Lins 2004]
- biotechnology (chemoenzymatic synthesis of N-acetyl-D-neuraminic acid from N-acetyl-D-glucosamine and pyruvate); Escherichia coli [Gao 2011]
- biotechnology (coupled bioconversion for preparation of N-acetyl-D-neuraminic acid using immobilized N-acetyl-D-glucosamine-2-epimerase and N-acetyl-D-neuraminic acid lyase, a two-step enzymatic system involving immobilized both enzymes is used for the conversion of GlcNAc to NeuAc in a single reactor, optimum ratio is 3-6.25 U/ml of N-acetyl-D-glucosamine-2-epimerase and 12.5-25 U/ml of N-acetyl-D-neuraminic acid lyase); Sus scrofa [Hu 2010]
- biotechnology (cross-linked enzyme aggregates); Lactiplantibacillus plantarum [Garcia-Garcia 2011]
- biotechnology (efficient method for N-acetyl-D-neuraminic acid production using coupled bacterial cells with a safe temperature-induced system, a precursor for producing many pharmaceutical drugs such as zanamivir which have been used in clinical trials to treat and prevent the infection with influenza virus, such as the avian influenza virus H5N1 and the current 2009 H1N1); Escherichia coli [Zhang 2010]
- industry (the enzyme has potential in the industrial production of N-acetylneuraminic acid); Mycoplasma sp. [Wang 2018]
- synthesis (enzymatic synthesis of N-acetylneuraminic acid, large scale production using N-acetylneuraminate lyase and N-acetyl-D-glucosamine-2-epimerase); Escherichia coli [Maru 1998]
- synthesis (method to produce N-acetylneuraminic acid efficiently. Using a recombinant human renin binding protein (rhRnBp) showing GlcNAc-2-epimerase activity and Escherichia coli sialic acid aldolase, about 80% conversion yield of Neu5Ac is obtained in the coupling reaction under 10fold excess of pyruvate to GlcNAc based on the initial concentration of GlcNAc. The equilibrium of GlcNAc-2-epimerase reaction is not affected by temperature, whereas that of sialic acid aldolase reaction is shifted toward Neu5Ac by lowering the reaction temperature. Low temperatures improve the conversion yield of Neu5Ac, but decrease the reaction rate in the coupling reaction. A high reaction rate as well as a high conversion yield can be achieved by shifting the temperature of the coupling reaction during the reaction); Escherichia coli [Lee 2004]
- synthesis (production of N-acetyl-D-neuraminic acid, which is the major representative of amino sugars. The synthesis of N-acetyl-D-neuraminic acid is of interest in studies towards inhibitors of neuraminidase, hemagglutinin and selectin-mediated leucocyte adhesion); Escherichia coli [Mahmoudian 1997b]
- synthesis (the enzyme can be a useful and cheap biocatalyst to produce N-acetylneuraminic acid (Neu5Ac)); Staphylococcus carnosus [Garcia Garcia 2012]
- synthesis enzymatic synthesis of N-acetylneuraminic acid with immobilized enzyme; Escherichia coli [Mahmoudian 1997a]

References:
[Uchida 1984] Uchida, Y.; Tsukada, Y.; Sugimori, T. Purification and properties of N-acetylneuraminate lyase from Escherichia coli (1984), J. Biochem., 96, 507-522.
[Nees 1976] Nees, S.; Schauer, R.; Mayer, F. Purification and characterization of N-acetylneuraminate lyase from Clostridium perfringens (1976), Hoppe-Seyler's Z. Physiol. Chem., 357, 839-853.
[DeVries 1972] DeVries, G.H.; Binkley, S.B. N-acetylneuraminic acid aldolase of Clostridium perfringens: purification, properties and mechanism of action (1972), Arch. Biochem. Biophys., 151, 234-242.
[Barnett 1971] Barnett, J.E.G.; Corina, D.L.; Rasool, G. Studies on N-acetylneuraminic acid aldolase (1971), Biochem. J., 125, 275-285.
[Sirbasku 1970] Sirbasku, D.A.; Binkley, S.B. Purification and properties of N-acetylneuraminate lyase from beef kidney cortex (1970), Biochim. Biophys. Acta, 198, 479-482.
[Schauer 1996] Schauer, R.; Wember, M. Isolation and characterization of sialate lyase from pig kidney (1996), Biol. Chem. Hoppe-Seyler, 377, 293-299.
[Aisaka 1987] Aisaka, K.; Tamura, S.; Arai, Y.; Uwajima, T. Hyperproduction of N-acetylneuraminate lyase by the gene-cloned strain of Escherichia coli (1987), Biotechnol. Lett., 9, 633-637.
[Lilley 1998] Lilley, G.G.; Barbosa, J.A.R.G.; Pearce, L.A. Expression in Escherichia coli of the putative N-acetylneuraminate lyase gene (nanA) from Haemophilus influenzae: overproduction, purification, and crystallization (1998), Protein Expr. Purif., 12, 295-304.
[Arden 1972] Arden, S.B.; Chang, W.H.; Barksdale, L. Distribution of neuraminidase and n-acetylneuraminate lyase activities among corynebacteria, mycobacteria, and nocardias (1972), J. Bacteriol., 112, 1206-1212.
[Deijl 1983] Deijl, C.M.; Vliegenthart, J.F.G. Configuration of substrate and products of N-acetylneuraminate pyruvate-lyase from Clostridium perfringens (1983), Biochem. Biophys. Res. Commun., 111, 668-674.
[Kolisis 1980] Kolisis, F.N.; Sotiroudis, T.G.; Evangelopoulos, A.E. The protection role of pyruvate against heat inactivation of N-acetylneuraminate lyase (1980), FEBS Lett., 121, 280-282.
[Yamamoto 1997] Yamamoto, K.; Kawakami, B.; Kawamura, Y.; Kawai, K. Serratia liquefaciens as a new host superior for overproduction and purification using the N-acetylneuraminate lyase gene of Escherichia coli (1997), Anal. Biochem., 246, 171-175.
[Aisaka 1991] Aisaka, K.; Igarashi, A.; Yamaguchi, K.; Uwajima, T. Purification, crystallization and characterization of N-acetylneuraminate lyase from Escherichia coli (1991), Biochem. J., 276, 541-546.
[Maru 1998] Maru, I.; Ohnishi, J.; Ohta, Y.; Tsukada, Y. Simple and large-scale production of N-acetylneuraminic acid from N-acetyl-D-glucosamine and pyruvate using N-acyl-D-glucosamine 2-epimerase and N-acetylneuraminate lyase (1998), Carbohydr. Res., 306, 575-578.
[Mahmoudian 1997a] Mahmoudian, M.; Noble, D.; Drake, C.S.; Middleton, R.F.; Montgomery, D.S.; Piercey, J.E.; Ralakhan, D.; Todd, M.; Dawson, M.J. An efficient process for production of N-acetylneuraminic acid using N-acetylneuraminic acid aldolase (1997), Enzyme Microb. Technol., 20, 393-400.
[Lilley 1992] Lilley, G.G.; Von Itzstein, M.; Ivancic, N. High-level production and purification of Escherichia coli N-acetylneuraminic acid aldolase (EC 4.1.3.3) (1992), Protein Expr. Purif., 3, 434-440.
[Ferrero 1996] Ferrero, M.A.; Reglero, A.; Fernandez-Lopez, M.; Ordas,.; Rodriguez-Aparicio, L.B. N-acetyl-D-neuraminic acid lyase generates the sialic acid for colominic acid biosynthesis in Escherichia coli K1 (1996), Biochem. J., 317, 157-165.
[Wada 2003] Wada, M.; Hsu, C.C.; Franke, D.; Mitchell, M.; Heine, A.; Wilson, I.; Wong, C.H. Directed evolution of N-acetylneuraminic acid aldolase to catalyze enantiomeric aldol reactions (2003), Bioorg. Med. Chem., 11, 2091-2098.
[Schauer 1999] Schauer, R.; Sommer, U.; Kruger, D.; van Unen, H.; Traving, C. The terminal enzymes of sialic acid metabolism: acylneuraminate pyruvate-lyases (1999), Biosci. Rep., 19, 373-383.
[Kruger 2001] Kruger, D.; Schauer, R.; Traving, C. Characterization and mutagenesis of the recombinant N-acetylneuraminate lyase from Clostridium perfringens: insights into the reaction mechanism (2001), Eur. J. Biochem., 268, 3831-3839.
[Sommer 1999] Sommer, U.; Traving, C.; Schauer, R. The sialate pyruvate-lyase from pig kidney: purification, properties and genetic relationship (1999), Glycoconj. J., 16, 425-435.
[Barbosa 2000] Barbosa, J.A.R.G.; Smith, B.J.; DeGori, R.; Ooi, H.C.; Marcuccio, S.M.; Campi, E.M.; Jackson, W.R.; Brossmer, R.; Sommer, M.; Lawrence, M.C. Active Site Modulation in the N-Acetylneuraminate Lyase Sub-family as Revealed by the Structure of the Inhibitor-complexed Haemophilus influenzae Enzyme (2000), J. Mol. Biol., 303, 405-421.
[Joerger 2003] Joerger, A.C.; Mayer, S.; Fersht, A.R. Mimicking natural evolution in vitro: an N-acetylneuraminate lyase mutant with an increased dihydrodipicolinate synthase activity (2003), Proc. Natl. Acad. Sci. USA, 100, 5694-5699.
[Mahmoudian 1997b] Mahmoudian, M.; Noble, D.; Drake, C.S.; Middleton, R.F.; Montgomery, D.S.; Piercey, J.E.; Ramlakhan, D.; Todd, M.; Dawson, M.J. An efficient process for production of N-acetylneuraminic acid using N-acetylneuramic acid aldolase (1997), Enzyme Microb. Technol., 45, 393-400.
[Lee 2004] Lee, J.O.; Yi, J.K.; Lee, S.G.; Takahashi, S.; Kim, B.G. Production of N-acetylneuraminic acid from N-acetylglucosamine and pyruvate using recombinant human renin binding protein and sialic acid aldolase in one pot (2004), Enzyme Microb. Technol., 35, 121-125.
[Lins 2004] Lins, R.J.; Flitsch, S.L.; Turner, N.J.; Irving, E.; Brown, S.A. Generation of a dynamic combinatorial library using sialic acid aldolase and in situ screening against wheat germ agglutinin (2004), Tetrahedron, 60, 771-780.
[Lee 2007] Lee, Y.C.; Chien, H.C.; Hsu, W.H. Production of N-acetyl-D-neuraminic acid by recombinant whole cells expressing Anabaena sp. CH1 N-acetyl-D-glucosamine 2-epimerase and Escherichia coli N-acetyl-D-neuraminic acid lyase (2007), J. Biotechnol., 129, 453-460.
[Huang 2007] Huang, S.; Yu, H.; Chen, X. Disaccharides as sialic acid aldolase substrates: Synthesis of disaccharides containing a sialic acid at the reducing end (2007), Angew. Chem. Int. Ed. Engl., 46, 2249-2253.
[Wang 2006] Wang, T.; Lee, W. Production of 2-keto-3-deoxy-D-glycero-D-galacto-nonopyranulosonic acid (KDN) using fusion protein of N-acetyl-D-neuraminic acid aldolase (2006), Biochem. Eng. J., 29, 75-80.
[Paccalet 2007] Paccalet, T.; Bardor, M.; Rihouey, C.; Delmas, F.; Chevalier, C.; DAoust, M.A.; Faye, L.; Vezina, L.; Gomord, V.; Lerouge, P. Engineering of a sialic acid synthesis pathway in transgenic plants by expression of bacterial Neu5Ac-synthesizing enzymes (2007), Plant Biotechnol. J., 5, 16-25.
[Li 2008] Li, Y.; Yu, H.; Cao, H.; Lau, K.; Muthana, S.; Tiwari, V.K.; Son, B.; Chen, X. Pasteurella multocida sialic acid aldolase: a promising biocatalyst (2008), Appl. Microbiol. Biotechnol., 79, 963-970.
[Campeotto 2009] Campeotto, I.; Carr, S.B.; Trinh, C.H.; Nelson, A.S.; Berry, A.; Phillips, S.E.; Pearson, A.R. Structure of an Escherichia coli N-acetyl-D-neuraminic acid lyase mutant, E192N, in complex with pyruvate at 1.45 A resolution (2009), Acta Crystallogr. Sect. F, 65, 1088-1090.
[Hu 2010] Hu, S.; Chen, J.; Yang, Z.; Shao, L.; Bai, H.; Luo, J.; Jiang, W.; Yang, Y. Coupled bioconversion for preparation of N-acetyl-D-neuraminic acid using immobilized N-acetyl-D-glucosamine-2-epimerase and N-acetyl-D-neuraminic acid lyase (2010), Appl. Microbiol. Biotechnol., 85, 1383-1391.
[Zhang 2010] Zhang, Y.; Tao, F.; Du, M.; Ma, C.; Qiu, J.; Gu, L.; He, X.; Xu, P. An efficient method for N-acetyl-D-neuraminic acid production using coupled bacterial cells with a safe temperature-induced system (2010), Appl. Microbiol. Biotechnol., 86, 481-489.
[Devenish 2009] Devenish, S.R.; Gerrard, J.A. The quaternary structure of Escherichia coli N-acetylneuraminate lyase is essential for functional expression (2009), Biochem. Biophys. Res. Commun., 388, 107-111.
[Sanchez-Carron 2011] Sanchez-Carron, G.; Garcia-Garcia, M.I.; Lopez-Rodriguez, A.B.; Jimenez-Garcia, S.; Sola-Carvajal, A.; Garcia-Carmona, F.; Sanchez-Ferrer, A. Molecular characterization of a novel N-acetylneuraminate lyase from Lactobacillus plantarum WCFS1 (2011), Appl. Environ. Microbiol., 77, 2471-2478.
[Gao 2011] Gao, C.; Xu, X.; Zhang, X.; Che, B.; Ma, C.; Qiu, J.; Tao, F.; Xu, P. Chemoenzymatic synthesis of N-acetyl-D-neuraminic acid from N-acetyl-D-glucosamine using the spore surface displayed N-acetyl-D-neuraminic acid aldolase (2011), Appl. Environ. Microbiol., 77, 7080-7083.
[Garcia-Garcia 2011] Garcia-Garcia, M.I.; Sola-Carvajal, A.; Sanchez-Carron, G.; Garcia-Carmona, F.; Sanchez-Ferrer, A. New stabilized FastPrep-CLEAs for sialic acid synthesis (2011), Biores. Technol., 102, 6186-6191.
[Campeotto 2010] Campeotto, I.; Bolt, A.H.; Harman, T.A.; Dennis, C.; Trinh, C.H.; Phillips, S.E.; Nelson, A.; Pearson, A.R.; Berry, A. Structural insights into substrate specificity in variants of N-acetylneuraminic acid lyase produced by directed evolution (2010), J. Mol. Biol., 404, 56-69.
[Daniels 2014] Daniels, A.D.; Campeotto, I.; van der Kamp, M.W.; Bolt, A.H.; Trinh, C.H.; Phillips, S.E.; Pearson, A.R.; Nelson, A.; Mulholland, A.J.; Berry, A. Reaction mechanism of N-acetylneuraminic acid lyase revealed by a combination of crystallography, QM/MM simulation, and mutagenesis (2014), ACS Chem. Biol., 9, 1025-1032.
[North 2013] North, R.A.; Kessans, S.A.; Atkinson, S.C.; Suzuki, H.; Watson, A.J.; Burgess, B.R.; Angley, L.M.; Hudson, A.O.; Varsani, A.; Griffin, M.D.; Fairbanks, A.J.; Dobson, R.C. Cloning, expression, purification, crystallization and preliminary X-ray diffraction studies of N-acetylneuraminate lyase from methicillin-resistant Staphylococcus aureus (2013), Acta Crystallogr. Sect. F, 69, 306-312.
[Huynh 2013] Huynh, N.; Aye, A.; Li, Y.; Yu, H.; Cao, H.; Tiwari, V.K.; Shin, D.W.; Chen, X.; Fisher, A.J. Structural basis for substrate specificity and mechanism of N-acetyl-D-neuraminic acid lyase from Pasteurella multocida (2013), Biochemistry, 52, 8570-8579.
[Sun 2013] Sun, W.; Ji, W.; Li, N.; Tong, P.; Cheng, J.; He, Y.; Chen, Y.; Chen, X.; Wu, J.; Ouyang, P.; Xie, J.; Ying, H. Construction and expression of a polycistronic plasmid encoding N-acetylglucosamine 2-epimerase and N-acetylneuraminic acid lyase simultaneously for production of N-acetylneuraminic acid (2013), Biores. Technol., 130, 23-29.
[Timms 2013] Timms, N.; Windle, C.L.; Polyakova, A.; Ault, J.R.; Trinh, C.H.; Pearson, A.R.; Nelson, A.; Berry, A. Structural insights into the recovery of aldolase activity in N-acetylneuraminic acid lyase by replacement of the catalytically active lysine with gamma-thialysine by using a chemical mutagenesis strategy (2013), ChemBioChem, 14, 474-481.
[Zhou 2013] Zhou, C.; Chen, X.; Feng, J.; Xiao, D.; Wu, Q.; Zhu, D. Molecular cloning and characterization of a N-acetylneuraminate lyase gene from Staphylococcus hominis (2013), Chin. J. Biotechnol., 29, 480-489.
[Garcia Garcia 2012] Garcia Garcia, M.I.; Sola Carvajal, A.; Garcia Carmona, F.; Sanchez Ferrer, A. Characterization of a novel N-acetylneuraminate lyase from Staphylococcus carnosus TM300 and its application to N-acetylneuraminic acid production (2012), J. Agric. Food Chem., 60, 7450-7456.
[Xiao 2013] Xiao, S.; Li, R.; Diao, H.; Zhao, F.; Ye, X. Progesterone receptor-mediated regulation of N-acetylneuraminate pyruvate lyase (NPL) in mouse uterine luminal epithelium and nonessential role of NPL in uterine function (2013), PLoS ONE, 8, e65607.
[North 2016] North, R.A.; Watson, A.J.; Pearce, F.G.; Muscroft-Taylor, A.C.; Friemann, R.; Fairbanks, A.J.; Dobson, R.C. Structure and inhibition of N-acetylneuraminate lyase from methicillin-resistant Staphylococcus aureus (2016), FEBS Lett., 590, 4414-4428 .
[Wang 2017] Wang, Z.; Zhuang, W.; Cheng, J.; Sun, W.; Wu, J.; Chen, Y.; Ying, H. In vivo multienzyme complex coconstruction of N-acetylneuraminic acid lyase and N-acetylglucosamine-2-epimerase for biosynthesis of N-acetylneuraminic acid (2017), J. Agric. Food Chem., 65, 7467-7475 .
[Wang 2018] Wang, S.L.; Li, Y.L.; Han, Z.; Chen, X.; Chen, Q.J.; Wang, Y.; He, L.S.; Mar. Drugs 16, E80 (2018) Molecular characterization of a novel N-acetylneuraminate lyase from a deep-sea symbiotic Mycoplasma
[Garcia-Garcia 2014] Garcia-Garcia, M.I.; Gil-Ortiz, F.; Garcia-Carmona, F.; Sanchez-Ferrer, A. First functional and mutational analysis of group 3 N-acetylneuraminate lyases from Lactobacillus antri and Lactobacillus sakei 23K (2014), PLoS ONE, 9, e96976 .
[Ji 2015] Ji, W.; Sun, W.; Feng, J.; Song, T.; Zhang, D.; Ouyang, P.; Gu, Z.; Xie, J. Characterization of a novel N-acetylneuraminic acid lyase favoring industrial N-acetylneuraminic acid synthesis (2015), Sci. Rep., 5, 9341 .